PAFAH1B1 (platelet-activating factor acetylhydrolase 1 regulatory subnuit 1, formerly known as LIS1)-binding partners
Cytoskeleton in action: Lissencephaly, a neuronal migration disorder. Hyang Mi Moon, et al. Wiley Interdiscip Rev Dev Biol. ;2(2):229-245. PMC3593794, Figure 3

PAFAH1B1 (platelet-activating factor acetylhydrolase 1 regulatory subnuit 1, formerly known as LIS1)-binding partners. The binding of PAFAH1B1 (LIS1) to the cytoplasmic dynein/dynactin complex is evolutionarily conserved from fungi to mammals. Nuclear distribution proteins such as NDE1, NDEL1 and NUDC interact directly with PAFAH1B1. PAFAH1B1 itself is a microtubule-associated protein (MAP) and is localized at tubulin/MT-rich subcellular compartments in cells like centrosomes. Other MAPs, such as DCX and MTAP1B, are also PAFAH1B1-binding partners. PAFAH1B1 was also identified as a non-catalytic subunit of PAFAH and PAFAH1B1 associates with PAFAH catalytic subunits such as PAFAH1B2 (PAFAH alpha 2) and PAFAH1B3 (PAFAH alpha 1). When PAFAH1B1 binds to CLIP1 (CLIP170), a MT plus end protein, it forms a complex with IQGAP1 and CDC42/RAC1. Through this interaction, PAFAH1B1 participates in F-actin dynamics in growth cones during neuronal migration. Interestingly, PAFAH1B1 also binds to DAB1, an actin-regulatory protein acting in RELN signaling pathway. PAFAH1B1 has dual roles in distinct regulatory pathways of MT and actin cytoskeletons. (Blue proteins: MT regulators, red proteins: actin regulators, green proteins: Unclear detailed function in MT/actin regulation)

Possible Homo sapiens genes, matched automatically to the figure's text: NDEL1, NDE1, DCX, NUDC, PAFAH1B1, PAFAH1B2, PAFAH1B3, CLIP1, DAB1, IQGAP1, CDC42, RAC1
